Caption: Reaction profile is associated with the reaction between Aurkine16’s and guanine molecules. Microsolvated environment was not considered. All results were calculated at the B3LYP-D3BJ­(PCM= water)/6–31+G**&LANL2DZ level of theory. Values below structures or arrows correspond to relative or activation energies, respectively. The relative Gibbs energies (in kcal/mol) were computed at 298.15 K. Red arrows indicate the energetically favorable pathway
Paper: Computational Analysis
of a Next-Generation Platinum-Based
Chemotherapies that Induce DNA Double-Strand Breaks. Amanda R. Guimarães, et al. J Chem Inf Model. 2025 Nov 22;66(1). PMC12801317, F7
Pathway figure: Reaction profile is associated with the reaction between Aurkine16’s and guanine molecules
